PRELP: pathway-derived functional interactions
Reactome functional interaction network. Organism: Homo sapiens.

- PRELP is acted on by [catalysis] B3GNT2, B3GNT3, B3GNT4, B3GNT7, B4GALT1, B4GALT2, B4GALT3, B4GALT4, B4GALT5, B4GALT6, B4GAT1, CHST1, CHST2, CHST5, CHST6, ST3GAL1, ST3GAL2, ST3GAL3, ST3GAL4, ST3GAL6.